Relations of Homo sapiens ZCRB1 in Comparative Toxicogenomics Database, through Pathway Commons
Gene-to-gene relations here were derived automatically, often by joining two papers through a shared chemical. They need not mean that one gene acts on the other.

ZCRB1 has its state changed by AQP7 [PMID 11972053, 32406909]; AQP9 [PMID 11972053, 19341753, 32406909]; AS3MT [PMID 28537708, 32406909]; CTSL [PMID 23968587, 32406909]; GSTO1 [PMID 16930657, 32406909]; PNP [PMID 12928150, 19248796, 32406909]; SLCO1B1 [PMID 16479312, 32406909].
ZCRB1 is affected by CGP 52608 [PMID 28238834]; FR900359 [PMID 37730182]; Gold [PMID 25523186]; Lactic Acid [PMID 30851411]; aflatoxin B1 [PMID 27153756]; aristolochic acid A [PMID 33212167]; arsenite(3-) [PMID 32406909]; atrazine [PMID 22378314]; benzo[a]pyrene diol epoxide I [PMID 20018196]; bisphenol A [PMID 25047013, 33221593]; caffeine [PMID 35688186]; dicrotophos [PMID 28302478]; ribonucleotide; valproic acid [PMID 23179753, 25979313].
ZCRB1 is in a complex with G3BP1; RORA.